Acyl-coenzyme A thioesterase 11 (gene ACOT11, UniProt Q8WXI4, HMDBP11003, locus 1p32.3); also called Acyl-CoA thioester hydrolase 11, Acyl-CoA thioesterase 11, Adipose-associated thioesterase, BFIT, Brown fat-inducible thioesterase

Organism: Homo sapiens
Type: enzyme
EC: 3.1.2.-, 3.1.2.2
Location: Cytoplasm
General function: Lipid transport and metabolism
Specific function: Has acyl-CoA thioesterase activity towards medium (C12) and long-chain (C18) fatty acyl-CoA substrates
Domains: 4HBT (PF03061), START (PF01852)

Associated metabolites
Palmityl-CoA; Heptadecanoyl CoA; Stearoyl-CoA; Eicosanoyl-CoA; Acetyl-CoA; Propionyl-CoA; Butyryl-CoA; Pentanoyl-CoA; Heptanoyl-CoA; Octanoyl-CoA; Nonanoyl-CoA; Decanoyl-CoA (n-C10:0CoA); Undecanoyl-CoA; Lauroyl-CoA; Tetracosanoyl-CoA; Crotonoyl-CoA; Glutaconyl-CoA; trans-2-Hexenoyl-CoA; (2E)-Octenoyl-CoA; (2E)-Decenoyl-CoA; (2E)-Tetradecenoyl-CoA; 3Z-dodecenoyl-CoA; (2E)-Dodecenoyl-CoA; Isobutyryl-CoA; 2-Methylhexanoyl-CoA; Isovaleryl-CoA; Pristanoyl-CoA; 2-Methylbutyryl-CoA; Acrylyl-CoA; (2E)-Hexadecenoyl-CoA; trans-Octadec-2-enoyl-CoA; Hexanoyl-CoA

References
PMID 14702039, PMID 15489334, PMID 16710414, PMID 17693683, PMID 9734811, PMID 11696000